ATP5MF (Homo sapiens): relations recorded in HumanCyc
Pathway Commons derived these pairs by rule from the database's reactions. Any PMIDs belong to those reactions, and may not test the pair.

ATP5MF catalyses a step that follows the step catalysed by AK1 [PMID 12110673]; AK2 [PMID 195572, 8843353, 9434148, 11485571, 11959398, 12110673 and 1 more]; AK3 [PMID 11485571, 11959398, 12110673, 15528193]; AK4 [PMID 12110673]; AK5 [PMID 10215863, 12110673]; AK7 [PMID 12110673]; AK8 [PMID 12110673]; DNM1 [PMID 12110673]; DNM1L [PMID 12110673]; DNM2 [PMID 12110673]; DNM3 [PMID 12110673]; GUK1 [PMID 8663313, 12110673]; LHPP [PMID 12110673]; LSG1 [PMID 12110673]; MTG1 [PMID 12110673]; NADK [PMID 11594753, 12110673]; NAXD [PMID 12110673, 21994945]; NME1 [PMID 9924799, 12110673]; NME2 [PMID 9924799, 12110673]; NME2P1 [PMID 12110673]; NME3 [PMID 12110673]; NME4 [PMID 9098850, 9099850, 11959398, 12110673, 15528193]; NME5 [PMID 12110673]; NME6 [PMID 12110673]; NME7 [PMID 12110673].
ATP5MF catalyses a step that follows the step catalysed by NOCT [PMID 12110673, 31147539]; NTPCR [PMID 12110673, 17291528]; PPA1 [PMID 12110673]; PPA2 [PMID 12110673]; PRUNE1 [PMID 12110673].
ATP5MF catalyses a step that precedes the step catalysed by ADCY1 [PMID 12110673]; ADCY10 [PMID 12110673]; ADCY2 [PMID 12110673]; ADCY3 [PMID 12110673]; ADCY4 [PMID 12110673]; ADCY5 [PMID 12110673]; ADCY6 [PMID 12110673]; ADCY7 [PMID 12110673]; ADCY8 [PMID 12110673]; ADCY9 [PMID 12110673]; CGAS [PMID 12110673, 30007416]; ENTPD1 [PMID 8529670, 8955160, 12110673]; ENTPD3 [PMID 12110673]; ENTPD8 [PMID 12110673]; NADK [PMID 11594753, 12110673]; NME1 [PMID 9924799, 12110673]; NME2 [PMID 9924799, 12110673]; NME2P1 [PMID 12110673]; NME3 [PMID 12110673]; NME4 [PMID 9098850, 9099850, 11959398, 12110673, 15528193]; NME5 [PMID 12110673]; NME6 [PMID 12110673]; NME7 [PMID 12110673]; OAS1 [PMID 3753689, 12110673]; OAS2 [PMID 3350819, 12110673].
ATP5MF catalyses a step that precedes the step catalysed by OAS3 [PMID 3350819, 9880533, 12110673].